Reaction: S-methyl-5'-thioadenosine (MNXM1101977) + a 3-[(3S)-3-amino-3-carboxypropyl]-uridine47 in tRNAPhe (MNXM148712) + H(+) (MNXM1) = S-adenosyl-L-methionine (MNXM1363767) + a uracil1498 in 16S rRNA (MNXM14046)
Mass and charge balanced.
Compounds:
- S-methyl-5'-thioadenosine (MNXM1101977; chebi:17509), C11H15N5O3S, charge 0, SMILES CSC[C@H]1O[C@@H](N2C=NC3=C2N=CN=C3N)[C@H](O)[C@@H]1O
- a 3-[(3S)-3-amino-3-carboxypropyl]-uridine47 in tRNAPhe (MNXM148712; metacycM:3-N-3-carboxypropyl-uridine47-tRNAPhe), C13H17N3O14P2*2, charge -2, SMILES [*]OP(=O)([O-])OC[C@H]1O[C@@H](N2C=CC(=O)N(CC[C@H]([NH3+])C(=O)[O-])C2=O)[C@H](O)[C@@H]1OP(=O)([O-])O[*]
- H(+) (MNXM1; mnx:PROTON), H, charge 1, SMILES [H+]
- S-adenosyl-L-methionine (MNXM1363767; chebi:59789), C15H23N6O5S, charge 1, SMILES C[S+](CC[C@H]([NH3+])C(=O)[O-])C[C@H]1O[C@@H](N2C=NC3=C2N=CN=C3N)[C@H](O)[C@@H]1O
- a uracil1498 in 16S rRNA (MNXM14046; metacycM:16S-rRNA-uracil1498), C9H10N2O12P2*2, charge -2, SMILES [*]OP(=O)([O-])OC[C@H]1O[C@@H](N2C=CC(=O)NC2=O)[C@H](O)[C@@H]1OP(=O)([O-])O[*]

The same reaction in each source database:
- ModelSEED: S-Adenosyl-L-methionine + 16S-rRNA-uracil1498 = H+ + 5-Methylthioadenosine + CPD-8539

Names: tRNA-uridine aminocarboxypropyltransferase
EC numbers: 2.5.1.25 (tRNA-uridine aminocarboxypropyltransferase)
Source identifiers: ModelSEED rxn43518
MetaNetX MNXR185208
